ubiquitin-conjugating enzyme (huntingtin interacting protein 2)
KEGG ortholog K04649
Symbol: UBE2K, HIP2, UBC1
EC: 2.3.2.23

Pathways:
* Ubiquitin mediated proteolysis (map04120)

Functional classification:
* KEGG Orthology (KO) > Brite Hierarchies > Protein families: genetic information processing > Ubiquitin system
* Enzymes > 2. Transferases > 2.3  Acyltransferases > 2.3.2  Aminoacyltransferases > 2.3.2.23  E2 ubiquitin-conjugating enzyme
* Ubiquitin system > Ubiquitin-conjugating enzymes (E2) > Ubiquitin-conjugating enzymes

Genes in model organisms:
* Homo sapiens (human): UBE2K
* Mus musculus (house mouse): Ube2k
* Drosophila melanogaster (fruit fly): Ubc4
* Caenorhabditis elegans (nematode): ubc-21, ubc-22, ubc-20
* Saccharomyces cerevisiae (budding yeast): UBC1
* Arabidopsis thaliana (thale cress): UBC27
* Rattus norvegicus (rat): Ube2k
* Danio rerio (zebrafish): ube2kb, ube2ka
* Schizosaccharomyces pombe (fission yeast): ubc1
* Oryza sativa japonica (Japanese rice): 4327237

Cross-references:
* COG: COG5078
* GO: 0061631

References:
* David Y et al. The E2 ubiquitin-conjugating enzymes direct polyubiquitination to preferred lysines. J Biol Chem 285:8595-604 (2010) doi:10.1074/jbc.M109.089003
* Oh KJ et al. Destabilization of Rb by human papillomavirus E7 is cell cycle dependent: E2-25K is involved in the proteolysis. Virology 396:118-24 (2010) doi:10.1016/j.virol.2009.10.018
